An enzyme

[Reaction]
* GTP + H2O = formate + 7,8-dihydroneopterin 3'-triphosphate

[Reactions in KEGG]
* GTP + H2O <=> Formamidopyrimidine nucleoside triphosphate (R00428)
* 7,8-Dihydroneopterin 3'-triphosphate + H2O <=> 2,5-Diamino-6-(5'-triphosphoryl-3',4'-trihydroxy-2'-oxopentyl)-amino-4-oxopyrimidine (R04639)
* Formamidopyrimidine nucleoside triphosphate + H2O <=> 2,5-Diaminopyrimidine nucleoside triphosphate + Formate (R05046)
* 2,5-Diaminopyrimidine nucleoside triphosphate <=> 2,5-Diamino-6-(5'-triphosphoryl-3',4'-trihydroxy-2'-oxopentyl)-amino-4-oxopyrimidine (R05048)
* GTP + H2O <=> 7,8-Dihydroneopterin 3'-triphosphate + Formate (R00424)

[Substrates]
* GTP; H2O

[Products]
* formate; 7,8-dihydroneopterin 3'-triphosphate

[Pathways]
* Folate biosynthesis (map00790)
* Metabolic pathways (map01100)

The enzyme described above: GTP cyclohydrolase I
EC 3.5.4.16
Class: Hydrolases > Acting on carbon-nitrogen bonds, other than peptide bonds > In cyclic amidines
Systematic name: GTP 7,8-8,9-dihydrolase
Also called: GTP cyclohydrolase; guanosine triphosphate cyclohydrolase; guanosine triphosphate 8-deformylase; dihydroneopterin triphosphate synthase; GTP 8-formylhydrolase

[Comment]
* The reaction involves hydrolysis of two C-N bonds and isomerization of the pentose unit; the recyclization may be non-enzymic. This enzyme is involved in the de novo synthesis of tetrahydrobiopterin from GTP, with the other enzymes involved being EC 1.1.1.153 [sepiapterin reductase (L-erythro-7,8-dihydrobiopterin-forming)] and EC 4.2.3.12 (6-pyruvoyltetrahydropterin synthase) [3].

[Orthologs]
* GTP cyclohydrolase IA (GCH1, folE, K01495): human GCH1; budding yeast FOL2; Arabidopsis AT3G07270; E. coli folE
* GTP cyclohydrolase I (K22391)
* GTP cyclohydrolase IB (folE2, K09007)

[History]
* EC 3.5.4.16 created 1972

[References]
* Burg AW and Brown GM. The biosynthesis of folic acid. 8. Purification and properties of the enzyme that catalyzes the production of formate from carbon atom 8 of guanosine triphosphate. J Biol Chem 243:2349-58 (1968) PMID:4296838
* Wolf WA and Brown GM. The biosynthesis of folic acid. X. Evidence for an Amadori rearrangement in the enzymatic formation of dihydroneopterin triphosphate from GTP. Biochim Biophys Acta 192:468-78 (1969) PMID:4904679
* Supangat S et al. Expression, purification, crystallization and preliminary X-ray analysis of sepiapterin reductase from Chlorobium tepidum. Acta Crystallogr Sect F Struct Biol Cryst Commun 61:202-4 (2005) PMID:16510994
